RHEA:42356: (9Z)-tetradecenoyl-CoA + malonyl-CoA + H(+) = 3-oxo-(11Z)-hexadecenoyl-CoA + CO2 + CoA

Left side:
- (9Z)-tetradecenoyl-CoA [(9Z)-myristoleoyl-CoA(4−)]: CHEBI:65060; formula C35H56N7O17P3S, charge -4; SMILES CCCC/C=C\CCCCCCCC(=O)SCCNC(=O)CCNC(=O)[C@H](O)C(C)(C)COP(=O)([O-])OP(=O)([O-])OC[C@H]1O[C@@H](n2cnc3c(N)ncnc32)[C@H](O)[C@@H]1OP(=O)([O-])[O-]
- malonyl-CoA [malonyl-CoA(5−)]: CHEBI:57384; formula C24H33N7O19P3S, charge -5; SMILES CC(C)(COP(=O)([O-])OP(=O)([O-])OC[C@H]1O[C@@H](n2cnc3c(N)ncnc32)[C@H](O)[C@@H]1OP(=O)([O-])[O-])[C@@H](O)C(=O)NCCC(=O)NCCSC(=O)CC(=O)[O-]
- H(+) [hydron]: CHEBI:15378; formula H, charge 1; SMILES [H+]
Right side:
- 3-oxo-(11Z)-hexadecenoyl-CoA [(11Z)-3-oxohexadecenoyl-CoA(4−)]: CHEBI:79021; formula C37H58N7O18P3S, charge -4; SMILES CCCC/C=C\CCCCCCCC(=O)CC(=O)SCCNC(=O)CCNC(=O)[C@H](O)C(C)(C)COP(=O)([O-])OP(=O)([O-])OC[C@H]1O[C@@H](n2cnc3c(N)ncnc32)[C@H](O)[C@@H]1OP(=O)([O-])[O-]
- CO2 [carbon dioxide]: CHEBI:16526; formula CO2, charge 0; SMILES O=C=O
- CoA [coenzyme A(4−)]: CHEBI:57287; formula C21H32N7O16P3S, charge -4; SMILES CC(C)(COP(=O)([O-])OP(=O)([O-])OC[C@H]1O[C@@H](n2cnc3c(N)ncnc32)[C@H](O)[C@@H]1OP(=O)([O-])[O-])[C@@H](O)C(=O)NCCC(=O)NCCS
Reaction SMILES (left to right): CCCC/C=C\CCCCCCCC(=O)SCCNC(=O)CCNC(=O)[C@H](O)C(C)(C)COP(=O)([O-])OP(=O)([O-])OC[C@H]1O[C@@H](N2C=NC3=C2N=CN=C3N)[C@H](O)[C@@H]1OP(=O)([O-])[O-].CC(C)(COP(=O)([O-])OP(=O)([O-])OC[C@H]1O[C@@H](N2C=NC3=C2N=CN=C3N)[C@H](O)[C@@H]1OP(=O)([O-])[O-])[C@@H](O)C(=O)NCCC(=O)NCCSC(=O)CC(=O)[O-].[H+]>>CCCC/C=C\CCCCCCCC(=O)CC(=O)SCCNC(=O)CCNC(=O)[C@H](O)C(C)(C)COP(=O)([O-])OP(=O)([O-])OC[C@H]1O[C@@H](N2C=NC3=C2N=CN=C3N)[C@H](O)[C@@H]1OP(=O)([O-])[O-].O=C=O.CC(C)(COP(=O)([O-])OP(=O)([O-])OC[C@H]1O[C@@H](N2C=NC3=C2N=CN=C3N)[C@H](O)[C@@H]1OP(=O)([O-])[O-])[C@@H](O)C(=O)NCCC(=O)NCCS
Status: approved, chemically balanced.

Enzymes curated in Swiss-Prot (1 proteins, 1 organisms):
- Saccharomyces cerevisiae (strain ATCC 204508 / S288c) (Baker's yeast): ELO1, Fatty acid elongase 1 (P39540; physiological direction left-to-right; experimental; PMID:10850979)

Literature: PMID:10850979
